AMP biosynthesis via salvage pathway in Thermoanaerobacter pseudethanolicus (strain ATCC 33223 / 39E) (Clostridium thermohydrosulfuricum)

Class: Purine metabolism

Sub-pathway: AMP from ADP
Step 1 of 1: Adenylate kinase, gene adk (Teth39_0394), UniProt B0KCM0, EC 2.7.4.3
  AMP + ATP = 2 ADP [RHEA:12973]
  Location: Cytoplasm
  Evidence for the pathway: by sequence model

Sub-pathway: AMP from adenine
Step 1 of 1: Adenine phosphoribosyltransferase, gene apt (Teth39_1027), UniProt B0K969, EC 2.4.2.7
  AMP + diphosphate = 5-phospho-alpha-D-ribose 1-diphosphate + adenine [RHEA:16609]
  Location: Cytoplasm
  Evidence for the pathway: by sequence model
